5alphaP (made or released through Dhrs9)
Organism: Mus musculus

Receptors in cell-cell communication lists:
Pgr (Progesterone receptor): listed by CellChatDB v2; 5alphaP signalling; non-protein signaling